Pathway figure: Simplified version of phenylpropanoid biosynthesis showing the location of tested genes encoding enzymes in the pathway
Paper: Engineered resistance and hypersusceptibility through functional metabolic studies of 100 genes in soybean to its major pathogen, the soybean cyst nematode. Benjamin F. Matthews, et al. Planta. 2013 May;237(5):1337-1357. PMC3634990, F4

Caption: Simplified version of phenylpropanoid biosynthesis showing the location of tested genes encoding enzymes in the pathway. Genes tested included two encoding phenylalanine ammonia lyase (PAL, EC 4.3.1.24; A45, A53) and single genes encoding chalcone synthase (CHS, EC 2.3.1.74,; A52), 4-coumarate CoA ligase (4CL, EC 6.2.1.12, A48), cinnamate-4-hydroxylase (C4H, EC 1.14.13.11; A11) and cinnamoyl CoA reductase (CCR, EC 1.2.1.44; A46). Cinnamyl alcohol dehydrogenase (CAD, EC 1.1.1.185) is indicated, but was not tested
